thebaine synthase
KEGG ortholog K01742
Symbol: THS
EC: 4.2.99.24

## Reactions catalysed
  7-O-Acetylsalutaridinol <=> Thebaine + Acetate (R04769)

## Pathways
  Isoquinoline alkaloid biosynthesis (map00950)
  Metabolic pathways (map01100)
  Biosynthesis of secondary metabolites (map01110)

## Modules
  Morphine biosynthesis, (S)-reticuline => morphine (M00944)

## Functional classification
  Enzymes > 4. Lyases > 4.2  Carbon-oxygen lyases > 4.2.99  Other carbon-oxygen lyases > 4.2.99.24  thebaine synthase

## References
  Chen X et al. A pathogenesis-related 10 protein catalyzes the final step in thebaine biosynthesis. Nat Chem Biol 14:738-743 (2018) PMID:29807982
